Candidate Homo sapiens genes, from OCR of the figure and alias matching: B3GNT2, IL1B, CXCL8, IL2, TNF, IL6, IL17A, NFKB1, NEUROD1, TUBB4B, SAA1, SAA2, SAA4

Caption: Pathway illustrating four different ways by which SARS-CoV-2 interferes with the immune system. (a) SARS-CoV-2 infection results in cytokines stress syndrome by producing a cascade of inflammatory cytokines such as interleukin 1 (IL-1), IL-2, IL-8, TNF-α, tumor necrosis factor-alpha, and interferon-gamma (IFN-γ) through the activation of cytokine components. IL-2 and IL-8 further induce the expression of IL-6 and IL-17. CSS is characterized by a high level of IL-6. IL-6 causes liver damage by producing SAA serum amyloid. (b) SARS-CoV-2 infection causes the upregulation of NK cell receptors (NKG2A). High NKG2A levels halt the function of NK cells by exhausting them (b1). Simultaneously, T cell exhaustion occurs due to the activation of Treg cells because of CSS (b2). (c) Increased expression of TNF-α due to CSS causes thrombocytopenia. (d) SARS-CoV-2 infection causes ER endoplasmic reticulum stress, which activates the unfolded protein response (UPR). Prolonged stress results in activation of the NF-κB pathway, which causes inflammation and ultimately leads to the pathogenesis of malignant, metabolic, and airway diseases.
Paper: The interplay between the immune system and SARS-CoV-2 in COVID-19 patients. Sana Shabbir, et al. Arch Virol. 2021;166(8):2109-2117. PMC8097254, F1
Pathway figure: Interplay between the immune system and SARS-CoV-2 in COVID-19 patients
